Candidate Mus musculus genes, from OCR of the figure and alias matching: ras, Mir211, Dusp6

Caption: The MEK5/ERK5 pathway serves as an escape route to promote proliferation and survival of cancer cells under MAPKi. Oncogenic driver mutations in components of the RTK/RAS/RAF/MEK/ERK1/2 pathway lead to hyperactivation of the MEK/ERK1/2 cascade in multiple cancers. Existing inhibitors of the ERK1/2 pathway (MAPKi) targeting MEK1/2 (MEKi) or ERK1/2 (ERKi) trigger compensatory activation of the MEK5/ERK5 pathway via stimulation of different receptor tyrosine kinases (RTK) [,,] in order to allow tumor cells to escape MAPKi-induced cell cycle arrest and apoptosis. Additionally, ERK5 activity appears to be upregulated by DUSP6 regulation, an ERK5 specific dual specificity phosphatase, whose inhibition by miR211 was shown to increase basal ERK5 phosphorylation [].
Paper: The MEK5/ERK5 Pathway in Health and Disease. Rupesh Paudel, et al. Int J Mol Sci. 2021 Jul;22(14):7594. PMC8303459, F5
Pathway figure: MEK5/ERK5 Pathway in Health and Disease
